16alpha-hydroxysteroid 16-epimerase
KEGG reaction R03228

[Equation]
16alpha-Hydroxysteroid <=> 16beta-Hydroxysteroid

[Compounds]
- 16alpha-Hydroxysteroid (C01090, C19H32O2)
- 16beta-Hydroxysteroid (C03050, C19H32O2)

[Substrate-product pairs]
- 16alpha-Hydroxysteroid / 16beta-Hydroxysteroid (RC00886)

[Enzymes]
- 16-hydroxysteroid epimerase (EC 5.1.99.2)

[Comment]
- general reaction

[Cross-references]
- RHEA: 15832
